TRIP4: pathway-derived functional interactions
Reactome functional interaction network. Organism: Homo sapiens.

TRIP4 is acted on by [expression control] GABPA.